Level of organisation: Cellular
Cell type: eukaryotic cell
Component: process oxidative stress (MP:0003674), action increased
Component: process signaling (GO:0023052), object map kinase p38 (PR:000003106), action increased
Downstream events: Increase, Reactive oxygen species; Increased, DNA Damage-Repair; Increase, Mitochondrial dysfunction; Activation, HIF-1

Name: Increase, Oxidative Stress / Activation, PMK-1 P38 MAPK
Key event 1279, AOP-Wiki

Part of:
- NADPH oxidase and P38 MAPK activation leading to reproductive failure in Caenorhabditis elegans (AOP 207, as key event)